MNXR129859: alpha-glucosidase

Reaction: Isomaltotriose (MNXM1104226) + H2O (WATER) = alpha-D-glucose (MNXM1105027) + isomaltose (MNXM1107787)
Mass and charge balanced.
Compounds:
- Isomaltotriose (MNXM1104226; sabiorkM:6041), C18H32O16, charge 0, SMILES O=C[C@H](O)[C@@H](O)[C@H](O)[C@H](O)CO[C@H]1O[C@H](CO[C@H]2O[C@H](CO)[C@@H](O)[C@H](O)[C@H]2O)[C@@H](O)[C@H](O)[C@H]1O
- H2O (WATER; mnx:WATER), H2O, charge 0, SMILES [H]O[H]
- alpha-D-glucose (MNXM1105027; chebi:17925), C6H12O6, charge 0, SMILES OC[C@H]1O[C@H](O)[C@H](O)[C@@H](O)[C@@H]1O
- isomaltose (MNXM1107787; chebi:28189), C12H22O11, charge 0, SMILES OC[C@H]1O[C@H](OC[C@H]2OC(O)[C@H](O)[C@@H](O)[C@@H]2O)[C@H](O)[C@@H](O)[C@@H]1O
EC numbers: 3.2.1.20 (alpha-glucosidase); 3.2.1.70 (glucan 1,6-alpha-glucosidase)

The same reaction in each source database:
- SABIO-RK 10593: H2O + Isomaltotriose = alpha-D-Glucose + Isomaltose
